# hypothetical protein (PA4883)

Organism: Pseudomonas aeruginosa PAO1
Location: Cytoplasmic Membrane
General function: respiratory electron transport chain, transport
Specific function: iron ion binding, electron carrier activity